Polypeptide chain elongation in Legionella pneumophila (strain Paris)

Class: Protein biosynthesis

Member: Elongation factor P, gene efp (lpp0365), UniProt Q5X888
  Location: Cytoplasm
  Function: Involved in peptide bond synthesis. Alleviates ribosome stalling that occurs when 3 or more consecutive Pro residues or the sequence PPG is present in a protein, possibly by augmenting the peptidyl transferase activity of the ribosome. Modification of Lys-34 is required for alleviation.
  Evidence for the pathway: by sequence model
